# IL10RA mutation
KEGG variant 3587v1, Homo sapiens
Type: Loss of function
Gene: IL10RA  interleukin-10 receptor subunit alpha isoform 1 precursor

Variations
mutations; OmimVar: 146933

Networks
JAK-STAT signaling (nt06518)

Diseases
Inflammatory bowel disease (IBD) (H01227)

References
Wei HX et al. IL-10 and IL-22 in Mucosal Immunity: Driving Protection and Pathology. Front Immunol 11:1315 (2020) doi:10.3389/fimmu.2020.01315
Glocker EO et al. Inflammatory bowel disease and mutations affecting the interleukin-10 receptor. N Engl J Med 361:2033-45 (2009) doi:10.1056/NEJMoa0907206
